Organism: Brucella suis (strain ATCC 23445 / NCTC 10510)

Member: S-adenosylmethionine:tRNA ribosyltransferase-isomerase, gene queA (BSUIS_A1139), UniProt B0CGP2, EC 2.4.99.17
  7-aminomethyl-7-carbaguanosine(34) in tRNA + S-adenosyl-L-methionine = epoxyqueuosine(34) in tRNA + adenine + L-methionine + 2 H(+) [RHEA:32155]
  Location: Cytoplasm
  Evidence for the pathway: by sequence model
Member: NADPH-dependent 7-cyano-7-deazaguanine reductase, gene queF (BSUIS_A1231), UniProt B0CGY1, EC 1.7.1.13
  7-aminomethyl-7-carbaguanine + 2 NADP(+) = 7-cyano-7-carbaguanine + 2 NADPH + 3 H(+) [RHEA:13409]
  Location: Cytoplasm
  Function: Catalyzes the NADPH-dependent reduction of 7-cyano-7-deazaguanine (preQ0) to 7-aminomethyl-7-deazaguanine (preQ1).
  Evidence for the pathway: by sequence model

Pathway: tRNA-queuosine biosynthesis (trna modification) in Brucella suis (strain ATCC 23445 / NCTC 10510).
